Paraoxon
Capra hircus, Comparative Toxicogenomics Database, MeSH D010261

Paraoxon results in decreased activity of protein:
- BCHE (PMID 4631366)
